Regulator: MCU_MICU3_variant
Type: complex
Organism: Homo sapiens
Identifier: SIGNOR-C501
Members: MICU3, MCU, MICU1, SMDT1

Targets:
1. MCU_MICU3_variant (complex) up-regulates the quantity of calcium(2+) (small molecule) by relocalization. PMID 32315830